Reaction: L-cysteine hydrochloride hydrate [side 1] = L-cysteine hydrochloride hydrate [side 2]
Mass and charge balanced. Transport between compartments.
Compounds:
- L-cysteine hydrochloride hydrate (MNXM157038; chebi:91248), C3H10ClNO3S, charge 0, SMILES Cl.N[C@@H](CS)C(=O)O.O

The same reaction in each source database:
- ModelSEED: L-Cysteine hydrochloride monohydrate [inside] = L-Cysteine hydrochloride monohydrate [outside]

Names: TrnRxn_cpd30675

Source identifiers: ModelSEED rxn39186
MetaNetX MNXR182791
